Organism: Homo sapiens (Human)

Sub-pathway: spermine from spermidine
Step 1 of 1: Spermine synthase, gene SMS, UniProt P52788, EC 2.5.1.22
  S-adenosyl 3-(methylsulfanyl)propylamine + spermidine => spermine + S-methyl-5'-thioadenosine + H(+) [RHEA:19973] PMID:18367445
  Evidence for the pathway: experimental (PMID:18367445)

Pathway: spermine biosynthesis (amine and polyamine biosynthesis) in Homo sapiens (Human).
